antalarmin
organism not stated, Comparative Toxicogenomics Database, MeSH C103016

Interactions in context:
- antalarmin binds to and results in decreased activity of CRHR1 protein (PMID 14997174, 19339610)
